Heme O biosynthesis in Synechococcus sp. (strain CC9605)

Class: Porphyrin-containing compound metabolism

Sub-pathway: heme O from protoheme
Step 1 of 1: Protoheme IX farnesyltransferase, gene ctaB (Syncc9605_0610), UniProt Q3ALZ8, EC 2.5.1.141
  heme b + (2E,6E)-farnesyl diphosphate + H2O = Fe(II)-heme o + diphosphate [RHEA:28070]
  Location: Cell inner membrane; Multi-pass membrane protein
  Evidence for the pathway: by sequence model
